MNXR154564: Alginate C5 mannuronate epimerase

Reaction: Beta 1 4 glycosidic 2 beta D mannuronic 3L guluronic acid (MNXM1094036) = Prealginate KT2440 beta 1 4 linked copolymers of beta D mannuronic acid 5 units (MNXM1094044)
Not balanced or not checked.

The same reaction in each source database:
- BiGG ALGE3 (Alginate C5 mannuronate epimerase): Beta 1 4 glycosidic  2  beta D mannuronic  3L guluronic acid = Prealginate KT2440   beta 1 4  linked copolymers of  beta D mannuronic acid  5 units
